KAT8 (MYST histone acetyltransferase 1)
Signalling relations curated in SPIKE. Organism: Homo sapiens.

- Downstream: KAT8 activates (+) H4 by acetylation, acting on H4C15 [Gupta 2005, PMID 15923642] [Berndsen 2008, PMID 19056256] [Taipale 2005, PMID 16024812] [Sharma 2010, PMID 20479123]
- Downstream: KAT8 activates (+) the regulation of PRKDC by ATM by mrna stability, acting on ATM [Sharma 2010, PMID 20479123]
- Interacts with: KMT2A (IP) [PMID 15960975]; ESRRA (Y2H) [PMID 17145710]; TP53 (IP) [PMID 16601686]